Ortholog: DNA repair protein Swi5/Sae3
KEGG ortholog K10991
Symbol: SWI5, SAE3

Functional classification:
* KEGG Orthology (KO) > Brite Hierarchies > Protein families: genetic information processing > DNA repair and recombination proteins
* DNA repair and recombination proteins > Eukaryotic type > DSBR (double strand breaks repair) > HR (homologous recombination) > Other HR factors

Genes in model organisms:
* Homo sapiens (human): SWI5
* Mus musculus (house mouse): Swi5
* Drosophila melanogaster (fruit fly): CG14104
* Saccharomyces cerevisiae (budding yeast): SAE3
* Rattus norvegicus (rat): Swi5
* Danio rerio (zebrafish): swi5
* Schizosaccharomyces pombe (fission yeast): swi5

References:
* Akamatsu Y et al. Two different Swi5-containing protein complexes are involved in mating-type switching and recombination repair in fission yeast. Proc Natl Acad Sci U S A 100:15770-5 (2003) doi:10.1073/pnas.2632890100
* Yuan J and Chen J. The role of the human SWI5-MEI5 complex in homologous recombination repair. J Biol Chem 286:9888-93 (2011) doi:10.1074/jbc.M110.207290
